Pathway figure: Non-shivering Thermogenesis Signalling Regulation and Potential Therapeutic Applications of Brown Adipose Tissue
Paper: Non-shivering Thermogenesis Signalling Regulation and Potential Therapeutic Applications of Brown Adipose Tissue. Zhengyan Zhang, et al. Int J Biol Sci. 2021;17(11):2853-2870. PMC8326120, F4
Possible Homo sapiens genes, matched automatically to the figure's text: PTEN, DEPTOR, MTOR, MLST8, TSC1, TSC2, RHEB, TG, GSK3B, RICTOR, UCP1, TH
Possible Mus musculus genes, matched automatically to the figure's text: Pten, Deptor, Mtor, Mlst8, El2, Tsc1, Tsc2, Rheb, Tg, fa, Gsk3b, Rictor, Ucp1, Th

Caption: mTORC1 and mTORC2 signalling pathways and their signalling networks. The mTORC1 and mTORC2 signalling pathways are involved in thermogenesis by inhibiting lipolysis and regulating thermogenic gene expression. Growth factors activates the PI3K-AKT-TSC2-mTORC1 pathway. Wnt signalling inhibits the activation of GSK3β, which phosphorylates TSC2, resulting in mTORC1 stimulation. Notch signalling also affects mTOR activity. AMPK phosphorylates TSC2 resulting in inhibition of mTORC1 activity. Hippo activates mTORC1 signalling through PTEN suppression. mTORC2 is also involved in controlling glucose homeostasis. mTORC2 is stimulated by β-AR and then activates glucose metabolism and lipid oxidation, which is associated with thermogenesis. mTORC2 stimulates GLUT1 transport to the plasma membrane and increases glucose uptake. mTOR: mammalian target of rapamycin; PI3K: phosphatidylinositol-3-kinase; GSK3β: glycogen synthase kinase 3β; TSC2: tuberous sclerosis complex 2; PTEN: phosphatase and tensin homologue; GLUT1: glucose trans porter-1
